Caption: Proposed biosynthetic pathway of CC-1065.
Paper: Biosynthesis of DNA-Alkylating Antitumor Natural Products. Qiu-Yue Nie, et al. Molecules. 2022 Oct;27(19):6387. PMC9570651, F4
Pathway figure: Biosynthesis of DNA-Alkylating Antitumor Natural Products
